The Glycan-binding Protein (SusD) Family (TC 8.A.46)
====================================================

Transporter Classification Database family. Class 8: Accessory Factors Involved in Transport; subclass 8.A: Auxiliary transport proteins. 14 transport systems.

8.A.46.1.1  SusD starch and maltooligosaccharide-binding protein of 551 aas. Functions in a complex with SusC OM Receptor (TC# 1.B.14.6.1) (Shipman et al. 2000; Reeves et al. 1997; Cho and Salyers 2001).
Example: SusD of Bacteroides thetaiotaomicron [Bacteroidetes]
Protein: susD (Q8A1G2) - Starch-binding protein SusD - Bacteroides thetaiotaomicron (strain ATCC 29148 / DSM 2079 / JCM 5827 / CCUG 10774 / NCTC 10582 / VPI-5482 / E50) - 1 TMS
Structures: 3CK7, 3CK8, 3CK9, 3CKB, 3CKC

8.A.46.1.2  SusD/RagB domain-containing protein of 501 aas.
Example: SusD homologue of Odoribacter splanchnicus [Bacteroidetes]
Protein: F9ZC67 - RagB/SusD domain-containing protein - Odoribacter splanchnicus (strain ATCC 29572 / DSM 20712 / JCM 15291 / NCTC 10825 / 1651/6) - 3 TMS

8.A.46.1.3  SusD/RagB homologue of 603 aas.
Example: SusD homologue of Pedobacter heparinus [Bacteroidetes]
Protein: C6Y217 - RagB/SusD domain protein - Pedobacter heparinus (strain ATCC 13125 / DSM 2366 / NCIB 9290)

8.A.46.1.4  High affinity sialic acid binding protein, NanU of 516 aas with an N-terminal TMS and 17 putative β-strands. The 3-d structure is known (Phansopa et al. 2013).
Example: NanU of Bacteroides fragilis [Bacteroidetes]
Protein: Q5LEN2 - Uncharacterized protein - Bacteroides fragilis (strain ATCC 25285 / NCTC 9343)
Structures: 4L7T

8.A.46.1.5  SusD/RagB domain protein of 545 aas.
Example: SusD homolgoue of Leadbetterella byssophila [Bacteroidetes]
Protein: E4RVP8 - RagB/SusD domain protein - Leadbetterella byssophila (strain DSM 17132 / KACC 11308 / 4M15)

8.A.46.1.6  RegB homologue of 572 aas
Example: RegB homologue of Cyclobacterium marinum (Flectobacillus marinus) [Bacteroidetes]
Protein: G0IYY9 - RagB/SusD domain-containing protein - Cyclobacterium marinum (strain ATCC 25205 / DSM 745) - 1 TMS

8.A.46.2.1  SusD homologue. Functions with SusC homologue, TC# 1.B.14.6.13.
Example: SusD homologue of Bacteroides thetaiotaomicron [Bacteroidetes]
Protein: Q8A8X0 - SusD homolog - Bacteroides thetaiotaomicron (strain ATCC 29148 / DSM 2079 / NCTC 10582 / E50 / VPI-5482) - 1 TMS

8.A.46.2.2  SusD homologue of 537 aas. The 3-d structure is known to 1.7 Å resolution (Bakolitsa et al. 2010).
Example: BT_3984 protein of Bacteroides thetaiotaomicron [Bacteroidetes]
Protein: Q8A0N7 - SusD homolog - Bacteroides thetaiotaomicron (strain ATCC 29148 / DSM 2079 / NCTC 10582 / E50 / VPI-5482) - 1 TMS
Structures: 3CGH

8.A.46.2.3  RegB homologue of 571 aas
Example: RegB homologue of Muricauda ruestringensis [Bacteroidetes]
Protein: G2PKA2 - Uncharacterized protein - Muricauda ruestringensis (strain DSM 13258 / LMG 19739 / B1) - 1 TMS

8.A.46.3.1  RagB of 501 aas, outer membrane sugar-binding lipoprotein similar in structure to Bacteroides thetaiotaomicron SusD and Tannerella forsythia NanU which are respectively involved in maltooligosaccharide and sialic acid binding and uptake (Goulas et al. 2015).
Example: RagB of Porphyromonas gingivalis
Protein: F5H948 - Lipoprotein RagB - Porphyromonas gingivalis (strain ATCC BAA-308 / W83)
Structures: 5CX8, 6SLI, 6SLJ, 6SLN, 6SM3, 6SML, 6SMQ

8.A.46.3.2  SusD family protein of 504 aas
Example: SusD protein of Bacteroides fluxus
Protein: F3PRQ4 - SusD family protein - Bacteroides fluxus YIT 12057

8.A.46.3.3  RagB/SusD domain-containing protein of 502 aas
Example: RagB of Niastella koreensis
Protein: G8TGS7 - RagB/SusD domain-containing protein - Niastella koreensis (strain DSM 17620 / KACC 11465 / GR20-10)

8.A.46.3.4  SusD homologue of 674 aas and 1 N-terminal TMS.
Example: SusD of Bacteroides fragilis
Protein: D1JJ68 - Bacteroides fragilis

8.A.46.3.5  RagB of 503 aas; acts in concert with RagA (TC# 1.B.14.6.16), both encoded within a single operon (Curtis et al. 1999).
Example: RagB of Porphyromonas gingivalis
Protein: BAE20200 - Porphyromonas gingivalis